Caption: Metabolite changes in flag leaves of wheat ‘Norin 61’ during 10 days of progressive drought stress (DT2, 4, 6, 8 and 10). The proposed metabolic pathways are based on KEGG database (https://www.genome.jp/kegg/) and the literature. Metabolites with significant (P ≤ 0.05) increase or decrease (fold change > 2.0 or fold change ≤ 0.5, respectively) and are shown in the pathway. Color bar indicates the log2 fold change.
Paper: Metabolic and physiological responses to progressive drought stress in bread wheat. Michael Itam, et al. Sci Rep. 2020;10:17189. PMC7560863, F6
Pathway figure: Metabolite changes in flag leaves of wheat ‘Norin 61’ during 10 days of progressive drought stress (DT2, 4, 6, 8 and 10)
